Tubb5 (MGI:MGI:107812)
Organism: Mus musculus
Type: Gene Ontology causal activity model

Annotated activities:
- Tubb5 acts causally upstream of or within spindle assembly [PMID 15121885]
- Tubb5 acts causally upstream of or within microtubule-based process [PMID 15121885]
- Tubb5 has structural constituent of cytoskeleton [PMID 15121885]
Other statements:
- Tubb5 (located in microtubule) [PMID 15121885]
- Tubb5 (located in nucleus) [PMID 18480465]